Organism: Homo sapiens

Receptors in cell-cell communication lists:
- CEACAM6 (Cell adhesion molecule CEACAM6): listed by Cellinker (via LIANA)

Ligand: ITGA1
Protein name: Integrin alpha-1